# wcaE, putative glycosyl transferase (Escherichia coli K-12)

Lipid-related gene in the LIPID MAPS Proteome Database (LMP007659). Gene ID 946543. UniProt P71239.

Synonyms: ECK2049; JW2040
Summary: The ortholog of WcaE in pathogenic Escherichia coli O157:H7 is involved in synthesis of colanic acid . [More information is available at EcoCyc: G7100].
Pathway: Slime biogenesis; slime polysaccharide biosynthesis.
GO function: transferase activity (IEA)
GO process: lipopolysaccharide biosynthetic process (IEA); slime layer polysaccharide biosynthetic process (IEA)
Domains: Colanic_acid_synth_WcaE; Glycosyltransferase 2-like; Nucleotide-diphospho-sugar transferases